MNXR168360: reaction in the MetaNetX namespace

Reaction: 1,2-dihexadecanoyl-sn-glycero-3-phospho-(1D-myo-inositol-4,5-bisphosphate) + phosphate = 1,2-dihexadecanoyl-sn-glycero-3-phospho-(1D-myo-inositol-3,4,5-trisphosphate) + H2O
Mass and charge balanced.
Compounds:
- 1,2-dihexadecanoyl-sn-glycero-3-phospho-(1D-myo-inositol-4,5-bisphosphate) (MNXM146751; chebi:83423), C41H76O19P3, charge -5, SMILES CCCCCCCCCCCCCCCC(=O)OC[C@H](COP(=O)([O-])O[C@@H]1[C@H](O)[C@H](O)[C@@H](OP(=O)([O-])[O-])[C@H](OP(=O)([O-])[O-])[C@H]1O)OC(=O)CCCCCCCCCCCCCCC
- phosphate (MNXM9; chebi:43474), HO4P, charge -2, SMILES [H]OP(=O)([O-])[O-]
- 1,2-dihexadecanoyl-sn-glycero-3-phospho-(1D-myo-inositol-3,4,5-trisphosphate) (MNXM76877; chebi:83420), C41H75O22P4, charge -7, SMILES CCCCCCCCCCCCCCCC(=O)OC[C@H](COP(=O)([O-])O[C@H]1[C@H](O)[C@@H](OP(=O)([O-])[O-])[C@H](OP(=O)([O-])[O-])[C@@H](OP(=O)([O-])[O-])[C@H]1O)OC(=O)CCCCCCCCCCCCCCC
- H2O (WATER; mnx:WATER), H2O, charge 0, SMILES [H]O[H]

The same reaction in each source database:
- Rhea 43560: 1,2-dihexadecanoyl-sn-glycero-3-phospho-(1D-myo-inositol-3,4,5-trisphosphate) + H2O = 1,2-dihexadecanoyl-sn-glycero-3-phospho-(1D-myo-inositol-4,5-bisphosphate) + phosphate
